MNXR115764: protein-glutamine glutaminase

Reaction: H(+) + L-glutamine residue + H2O = L-glutamic acid residue + NH4(+)
Mass and charge balanced.
Compounds:
- H(+) (MNXM1; mnx:PROTON), H, charge 1, SMILES [H+]
- L-glutamine residue (MNXM729170; chebi:30011), C5H8N2O2*2, charge 0, SMILES [*]N[C@@H](CCC(N)=O)C([*])=O
- H2O (WATER; mnx:WATER), H2O, charge 0, SMILES [H]O[H]
- L-glutamic acid residue (MNXM59399; chebi:29972), C5H7NO3*2, charge 0, SMILES [*]N[C@@H](CCC(=O)O)C([*])=O
- NH4(+) (MNXM729302; chebi:28938), H4N, charge 1, SMILES [H][N+]([H])([H])[H]
EC numbers: 3.5.1.44 (protein-glutamine glutaminase)

The same reaction in each source database:
- MetaCyc CHEBDEAMID-RXN: a [protein]-L-glutamine + H2O => a [protein]-alpha-L-glutamate + ammonium
- ModelSEED rxn44121: H2O + Protein-L-glutamine = NH3 + Protein-alpha-L-Glutamates
